Pathway figure: Two models for coupling the circadian clock to the cell cycle/checkpoint response
Paper: Circadian Clock Control of the Cellular Response to DNA Damage. Aziz Sancar, et al. FEBS Lett. ;584(12):2618-2625. PMC2878924, F6
Automatic matches of the figure's words to Homo sapiens gene names (unchecked): CLOCK, BMAL1, XPA, WEE1, ATRIP, ATR, ATM
Automatic matches of the figure's words to Mus musculus gene names (unchecked): Clock, Bmal1, Xpa, Myc, Wee1, Atrip, Atr, Atm, tip, Tim

Caption: Two models for coupling the circadian clock to the cell cycle/checkpoint response. (A) Serial coupling. The XPA repair factor, the p21 and Wee1 cell cycle proteins, and the c-Myc transcription factor, which are involved in DNA repair, the cell cycle, and cellular proliferation, respectively, are encoded by clock-controlled genes (CCG), and hence DNA repair, checkpoint activation, cell cycle regulation, and cellular proliferation are gated by the clock (solid line). Conversely, the cell cycle influences the circadian cycle by halting transcription during mitosis, thus causing a phase shift of the circadian rhythm (broken line). (B) Direct coupling. The core circadian clock protein Cry, in conjunction with Tim participates in the ATR-Chk1 signaling pathway in response to UV and UV-mimetic agents. Similarly, Per1 participates in the ATM-Chk2 signaling pathway in response to IR and radiomimetic agents.
